Vancomycin
Homo sapiens, Comparative Toxicogenomics Database, MeSH D014640

Vancomycin affects the expression of mRNA:
- HLA-B, HLA-DMB, MR1 (PMID 25811541)

Vancomycin results in decreased expression of protein:
- CRP (PMID 12680319)

Interactions in context:
- Cilastatin inhibits the reaction [Vancomycin results in decreased expression of and affects the localization of ABCB1 protein] (PMID 28549670)
- Vancomycin results in decreased expression of and affects the localization of ABCB1 protein (PMID 28549670)
- HLA-A gene polymorphism results in increased susceptibility to Vancomycin (PMID 40424455)
- Vancomycin promotes the reaction [Lipopolysaccharides results in increased secretion of IL10 protein] (PMID 16939481)

Effects on cell and tissue processes:
- Cilastatin inhibits the reaction [Vancomycin results in decreased export across plasma membrane], in Kidney Tubules, Proximal, Cell Line, Transformed (PMID 28549670)
- Cilastatin inhibits the reaction [[Vancomycin results in decreased export across plasma membrane] which results in decreased export of calcein AM], in Kidney Tubules, Proximal, Cell Line, Transformed (PMID 28549670)
- Dexamethasone inhibits the reaction [Vancomycin results in decreased export across plasma membrane], in Kidney Tubules, Proximal, Cell Line, Transformed (PMID 28549670)
- Dexamethasone inhibits the reaction [[Vancomycin results in decreased export across plasma membrane] which results in increased export of calcein AM], in Kidney Tubules, Proximal, Cell Line, Transformed (PMID 28549670)
- Vancomycin results in decreased export across plasma membrane, in Kidney Tubules, Proximal, Cell Line, Transformed (PMID 28549670)
- [Vancomycin results in decreased export across plasma membrane] which results in decreased export of calcein AM, in Kidney Tubules, Proximal, Cell Line, Transformed (PMID 28549670)
- Cilastatin inhibits the reaction [Vancomycin results in increased lipid oxidation], in Kidney Tubules, Proximal, Cell Line, Transformed (PMID 28549670)
- Cilastatin inhibits the reaction [[Vancomycin results in increased lipid oxidation] which results in increased abundance of Malondialdehyde], in Kidney Tubules, Proximal, Cell Line, Transformed (PMID 28549670)
- Vancomycin results in increased lipid oxidation, in Kidney Tubules, Proximal, Cell Line, Transformed (PMID 28549670)
- [Vancomycin results in increased lipid oxidation] which results in increased abundance of Malondialdehyde, in Kidney Tubules, Proximal, Cell Line, Transformed (PMID 28549670)
- Cilastatin inhibits the reaction [Vancomycin results in increased peptidase activator activity involved in apoptotic process], in Kidney Tubules, Proximal, Cell Line, Transformed (PMID 28549670)
- Vancomycin results in increased peptidase activator activity involved in apoptotic process, in Kidney Tubules, Proximal, Cell Line, Transformed (PMID 28549670)
- Cilastatin inhibits the reaction [Vancomycin results in decreased positive regulation of cell population proliferation], in Kidney Tubules, Proximal, Cell Line, Transformed (PMID 28549670)
- Vancomycin results in decreased positive regulation of cell population proliferation, in Kidney Tubules, Proximal, Cell Line, Transformed (PMID 28549670)
- Vancomycin results in decreased positive regulation of protein localization to plasma membrane, in Kidney Tubules, Proximal, Cell Line, Transformed (PMID 28549670)
- [Vancomycin results in decreased positive regulation of protein localization to plasma membrane] which affects the localization of ABCB1 protein, in Kidney Tubules, Proximal, Cell Line, Transformed (PMID 28549670)
- Cilastatin inhibits the reaction [Vancomycin results in increased positive regulation of reactive oxygen species biosynthetic process], in Kidney Tubules, Proximal, Cell Line, Transformed (PMID 28549670)
- Vancomycin results in increased positive regulation of reactive oxygen species biosynthetic process, in Kidney Tubules, Proximal, Cell Line, Transformed (PMID 28549670)
- Cilastatin inhibits the reaction [Vancomycin results in decreased protein localization to plasma membrane], in Kidney Tubules, Proximal, Cell Line, Transformed (PMID 28549670)
- Cilastatin inhibits the reaction [[Vancomycin results in decreased protein localization to plasma membrane] which affects the localization of ABCB1 protein], in Kidney Tubules, Proximal, Cell Line, Transformed (PMID 28549670)
